iCstr1115FB23 (BioModels MODEL2304270002): Carbon fixation pathways in prokaryotes
Organism: Corynebacterium striatum
20 reactions and 29 genes.

reaction | equation | compartment | EC | gene rule | PMID
Acetyl-CoA C-acetyltransferase | 2 Acetyl-CoA <=> Acetoacetyl-CoA + Coenzyme A | default | 2.3.1.9 | I6I72_RS07995 [I6I72_07995] or I6I72_RS02460 [I6I72_02460] or I6I72_RS03815 [I6I72_03815] | -
3-hydroxyacyl-CoA dehydrogenase (acetoacetyl-CoA) | Acetoacetyl-CoA + H+ + Nicotinamide adenine dinucleotide - reduced <=> (S)-3-Hydroxybutanoyl-CoA + Nicotinamide adenine dinucleotide | default | 1.1.1.35 | I6I72_RS07985 [I6I72_07985] or I6I72_RS02425 [I6I72_02425] | -
3-hydroxyacyl-CoA dehydratase (3-hydroxybutanoyl-CoA) | (S)-3-Hydroxybutanoyl-CoA <=> Crotonoyl-CoA + H2O | default | 4.2.1.150, 4.2.1.17, 4.2.1.55 | I6I72_RS08000 [I6I72_08000] or I6I72_RS02450 [I6I72_02450] | -
3-hydroxyacyl-CoA dehydrogenase (acetoacetyl-CoA) | (S)-3-Hydroxybutanoyl-CoA + Nicotinamide adenine dinucleotide => Acetoacetyl-CoA + H+ + Nicotinamide adenine dinucleotide - reduced | default | 1.1.1.35 | I6I72_RS07985 [I6I72_07985] or I6I72_RS02425 [I6I72_02425] | -
Acetyl-CoA carboxylase | Acetyl-CoA + ATP + Bicarbonate => ADP + H+ + Malonyl CoA + Phosphate | default | 6.4.1.2 | I6I72_RS04030 [I6I72_04030] or I6I72_RS03790 [I6I72_03790] | -
Acetate kinase | Acetate + ATP <=> Acetyl phosphate + ADP | default | 2.7.2.1, 2.7.2.15 | purT [I6I72_09030] or I6I72_RS09055 [I6I72_09055] | -
Phosphotransacetylase | Acetyl-CoA + Phosphate <=> Acetyl phosphate + Coenzyme A | default | 2.3.1.8 | pta [I6I72_09050] | -
Formate-tetrahydrofolate ligase | ATP + Formate + 5,6,7,8-Tetrahydrofolate => 10-Formyltetrahydrofolate + ADP + Phosphate | default | 6.3.4.3 | I6I72_RS00460 [I6I72_00460] | -
Methenyltetrahydrofolate cyclohydrolase | H2O + 5,10-Methenyltetrahydrofolate <=> 10-Formyltetrahydrofolate + H+ | default | 1.5.1.15, 3.5.4.9 | I6I72_RS00460 [I6I72_00460] or I6I72_RS04305 [I6I72_04305] | -
Fumarase | Fumarate + H2O <=> L-Malate | default | 4.2.1.2 | I6I72_RS02115 [I6I72_02115] | -
Malate dehydrogenase | L-Malate + Nicotinamide adenine dinucleotide <=> H+ + Nicotinamide adenine dinucleotide - reduced + Oxaloacetate | default | 1.1.1.299, 1.1.1.37 | I6I72_RS10545 [I6I72_10545] or I6I72_RS10845 [I6I72_10845] or I6I72_RS13455 [I6I72_13455] | -
Isocitrate dehydrogenase (NADP) | Isocitrate + Nicotinamide adenine dinucleotide phosphate <=> 2-Oxoglutarate + CO2 + Nicotinamide adenine dinucleotide phosphate - reduced | default | 1.1.1.42 | I6I72_RS04220 [I6I72_04220] or I6I72_RS04195 [I6I72_04195] | -
Methylenetetrahydrofolate dehydrogenase (NADP) | 5,10-Methylenetetrahydrofolate + Nicotinamide adenine dinucleotide phosphate <=> 5,10-Methenyltetrahydrofolate + Nicotinamide adenine dinucleotide phosphate - reduced | default | 1.5.1.5 | I6I72_RS04305 [I6I72_04305] | -
5,10-methylenetetrahydrofolate reductase (NADH) | H+ + 5,10-Methylenetetrahydrofolate + Nicotinamide adenine dinucleotide - reduced => 5-Methyltetrahydrofolate + Nicotinamide adenine dinucleotide | default | 1.5.1.20 | I6I72_RS07125 [I6I72_07125] | -
Pyruvate carboxylase | ATP + Bicarbonate + Pyruvate => ADP + H+ + Oxaloacetate + Phosphate | default | 6.4.1.1 | I6I72_RS04040 [I6I72_04040] | -
Propanoyl-CoA:NADP+ 2-oxidoreductase | Nicotinamide adenine dinucleotide phosphate + Propanoyl-CoA <=> H+ + Nicotinamide adenine dinucleotide phosphate - reduced + Propenoyl-CoA | default | 1.3.1.-, 1.3.1.84 | I6I72_RS08055 [I6I72_08055] | -
Phosphoenolpyruvate carboxylase | CO2 + H2O + Phosphoenolpyruvate => H+ + Oxaloacetate + Phosphate | default | 4.1.1.31 | ppc [I6I72_04245] | -
Propionyl-CoA carboxylase | ATP + Bicarbonate + Propanoyl-CoA => ADP + H+ + (S)-Methylmalonyl-CoA + Phosphate | default | 6.4.1.3 | I6I72_RS03985 [I6I72_03985] and I6I72_RS04030 [I6I72_04030] | -
Succinyl-CoA synthetase (ADP-forming) | ATP + Coenzyme A + Succinate <=> ADP + Phosphate + Succinyl-CoA | default | 6.2.1.5 | I6I72_RS09645 [I6I72_09645] or (sucD [I6I72_07180] and sucC [I6I72_07185]) | -
Succinyl-coA reductase (NADPH) | H+ + Nicotinamide adenine dinucleotide phosphate - reduced + Succinyl-CoA <=> Coenzyme A + Nicotinamide adenine dinucleotide phosphate + Succinic semialdehyde | default | 1.2.1.76 | I6I72_RS07470 [I6I72_07470] | -